Organism: Homo sapiens
Source: OmniPath curated transcription factor targets (part 2 of 2)

Targets, with the resources that list them, continued:
- JPT1: ENCODE-distal
- JUP (junction plakoglobin): DoRothEA, ENCODE-distal, PAZAR
- KCTD19: DoRothEA, ENCODE-proximal, PAZAR
- KIAA0930: ARACNe-GTEx, DoRothEA, ENCODE-distal, JASPAR, PAZAR
- KIF3B: DoRothEA, ENCODE-proximal, PAZAR
- KLC3 (kinesin light chain 3): ENCODE-distal
- KLF1 (KLF transcription factor 1): ENCODE-distal
- KLF6: ENCODE-distal
- KLHL22: DoRothEA, ENCODE-proximal, PAZAR
- KLHL27: DoRothEA, ENCODE-proximal, PAZAR
- KLHL32 (kelch like family member 32): ENCODE-proximal
- KLK10: ENCODE-distal
- KLK11: ENCODE-distal
- KLK5: ENCODE-distal
- KLK6: ENCODE-distal
- KLK7: ENCODE-distal
- KLK8: ENCODE-distal
- KLK9: ENCODE-distal
- KRT1: ENCODE-distal
- KRT13: ENCODE-distal, ENCODE-proximal
- KRT14: CollecTRI, ENCODE-distal, ExTRI; PMID 22832356
- KRT15: ENCODE-distal
- KRT16: ENCODE-distal
- KRT18: ENCODE-distal
- KRT31: ENCODE-distal
- KRT4: ENCODE-distal
- KRT5: ENCODE-distal
- KRT6A: ENCODE-distal
- KRT6C: ENCODE-distal
- KRT75: ENCODE-distal
- KRT8: ENCODE-distal
- KRT80 (keratin 80): ENCODE-distal
- KRTDAP: ENCODE-distal
- LAD1: ENCODE-distal
- LAMA3: ENCODE-distal
- LAMC2: ENCODE-distal
- LAMTOR4: ENCODE-proximal
- LAPTM5: ARACNe-GTEx, DoRothEA, ENCODE-proximal, PAZAR
- LAT: ENCODE-distal
- LAT2: ARACNe-GTEx, DoRothEA, ENCODE-proximal, PAZAR
- LCE3D: ENCODE-distal
- LCN2: CollecTRI, ENCODE-distal, ExTRI; PMID 9339356
- LCP1: ARACNe-GTEx, DoRothEA, ENCODE-distal, ENCODE-proximal, HOCOMOCO, JASPAR, PAZAR
- LEAP2: ENCODE-distal
- LGALS7B: ENCODE-distal
- LGR5: ENCODE-distal
- LILRB1: ENCODE-distal, ENCODE-proximal
- LIMK2: DoRothEA, ENCODE-distal, PAZAR
- LINC01590: ENCODE-proximal
- LIPC (lipase C, hepatic type): ENCODE-distal
- LPAR3: DoRothEA, ENCODE-distal, PAZAR
- LPAR6: DoRothEA, ENCODE-distal, PAZAR
- LPIN1: DoRothEA, ENCODE-proximal, PAZAR
- LPXN: DoRothEA, ENCODE-proximal, HOCOMOCO, PAZAR
- LRPPRC: ENCODE-distal
- LRRC25: ARACNe-GTEx, DoRothEA, ENCODE-proximal, PAZAR
- LRRC32: ENCODE-distal
- LRRC8E: ENCODE-proximal
- LSM2: DoRothEA, ENCODE-proximal, PAZAR
- LSP1: ARACNe-GTEx, CollecTRI, DoRothEA, DoRothEA-A, ENCODE-proximal, HOCOMOCO, HTRI, HTRIdb, RegNetwork, TRED; PMID 9257843
- LSR: ENCODE-distal
- LTB4R2: ENCODE-distal
- LY6D: ENCODE-distal
- LY6G6C: ENCODE-proximal
- LY86: ARACNe-GTEx, DoRothEA, ENCODE-distal, ENCODE-proximal, PAZAR
- LYN (LYN proto-oncogene, Src family tyrosine kinase): ARACNe-GTEx, DoRothEA, ENCODE-proximal, PAZAR, ReMap
- LYPD3: ENCODE-distal
- LYPD5: ENCODE-distal
- LYSMD2: ENCODE-proximal
- LYZ: ARACNe-GTEx, CollecTRI, DoRothEA, ENCODE-distal, ExTRI, GEREDB, PAZAR; PMID 9368014
- LZTFL1: DoRothEA, ENCODE-distal, PAZAR
- MACROD1 (mono-ADP ribosylhydrolase 1): CollecTRI, DoRothEA, PAZAR, TRRUST; PMID 19698236
- MAD1L1: DoRothEA, ENCODE-distal, ReMap
- MADD: DoRothEA, ENCODE-proximal, HOCOMOCO, JASPAR, PAZAR
- MAP3K5: DoRothEA, ENCODE-distal, PAZAR, ReMap
- MAP3K9: DoRothEA, ENCODE-proximal, PAZAR
- MAP4K1: ENCODE-distal
- MAPK1: CollecTRI, DoRothEA, ENCODE-proximal, ExTRI, TRRUST; PMID 10727414, 22075620
- MAPKAPK2: DoRothEA, ENCODE-proximal, PAZAR, ReMap
- MBP: CollecTRI, DoRothEA, ENCODE-distal, ExTRI, PAZAR, ReMap; PMID 12773549
- MDFI: ENCODE-distal
- MED15: DoRothEA, ENCODE-proximal, HOCOMOCO, PAZAR
- METTL25B: ENCODE-proximal
- MGST2: DoRothEA, ENCODE-distal, PAZAR
- MLEC: DoRothEA, ENCODE-proximal, PAZAR
- MLPH: ENCODE-distal
- MME: CollecTRI, DoRothEA, ExTRI, JASPAR, RegNetwork, TRED, TRRUST; PMID 15892171, 20947507
- MMP10: ENCODE-distal
- MMRN2: ENCODE-distal
- MNDA: ARACNe-GTEx, CollecTRI, DoRothEA, ENCODE-proximal, PAZAR, RegNetwork, TRED, TRRUST; PMID 8809111
- MOGAT2: ENCODE-distal
- MOGAT3: ENCODE-distal
- MPEG1: ENCODE-proximal
- MPIG6B (megakaryocyte and platelet inhibitory receptor G6b): ENCODE-proximal
- MPZL3: ENCODE-distal
- MRGPRF: ENCODE-distal
- MRPS18B: ENCODE-proximal
- MS4A1: CollecTRI, DoRothEA, ENCODE-distal, ENCODE-proximal, PAZAR, TFactS, TRRUST; PMID 11226004, 15892171, 19769942, 9354667
- MSR1: ARACNe-GTEx, CollecTRI, DoRothEA, DoRothEA-A, PAZAR, RegNetwork, TFactS, TRED, TRRUST; PMID 7777517, 8007948
- MSX2: ENCODE-distal
- MT1G: ENCODE-distal
- MTMR14: DoRothEA, ENCODE-proximal, PAZAR
- MUCL1: ENCODE-distal
- MX2: DoRothEA, ENCODE-proximal, JASPAR, PAZAR
- MYB: CollecTRI, DoRothEA, DoRothEA-A, ExTRI, GEREDB, PAZAR, RegNetwork, TFactS, TRED; PMID 12027437, 9292515
- MYD88: ARACNe-GTEx, DoRothEA, ENCODE-proximal, PAZAR
- MYH14: ENCODE-distal
- MYL2: ENCODE-distal
- MYO1B: DoRothEA, ENCODE-distal, PAZAR, ReMap
- MYO5C (myosin VC): DoRothEA, ENCODE-distal, PAZAR
- MYO7A: ENCODE-distal
- MZT2B: ENCODE-distal
- NAGK: DoRothEA, ENCODE-proximal, PAZAR
- NAPSA (napsin A aspartic peptidase): ENCODE-distal
- NAT1: DoRothEA, ENCODE-proximal, PAZAR
- NAV3: ENCODE-distal
- NBPF1 (NBPF member 1): ENCODE-proximal
- NBR1: DoRothEA, ENCODE-proximal, PAZAR
- NCF1: ARACNe-GTEx, CollecTRI, DoRothEA, DoRothEA-A, HOCOMOCO, JASPAR, PAZAR, RegNetwork, TFactS, TRED; PMID 9211934
- NCF2: ARACNe-GTEx, CollecTRI, DoRothEA, ENCODE-proximal, ExTRI, RegNetwork, TRED, TRRUST; PMID 10570299, 20025940
- NCF4: ARACNe-GTEx, CollecTRI, DoRothEA, DoRothEA-A, ENCODE-proximal, GEREDB, PAZAR, RegNetwork, TFactS, TRED; PMID 12036891
- NCKAP1L: ARACNe-GTEx, DoRothEA, ENCODE-distal, ENCODE-proximal, JASPAR, PAZAR
- NCOA3: DoRothEA, ENCODE-distal, PAZAR
- NCOA7: ENCODE-proximal
- NDRG2: ENCODE-distal
- NDUFS7: ENCODE-distal
- NECTIN4 (nectin cell adhesion molecule 4): ENCODE-distal
- NEDD9: DoRothEA, ENCODE-proximal, PAZAR, ReMap
- NEK2: DoRothEA, ENCODE-proximal, PAZAR
- NEK6: ARACNe-GTEx, DoRothEA, ENCODE-distal, ReMap
- NEK8: DoRothEA, ENCODE-proximal, PAZAR
- NF1: CollecTRI, ExTRI, PAZAR; PMID 17200120
- NFKB1: DoRothEA, ENCODE-proximal, PAZAR, ReMap
- NFKBIE: ARACNe-GTEx, DoRothEA, ENCODE-proximal, PAZAR
- NIBAN3: ENCODE-distal, ENCODE-proximal
- NIPAL4: ENCODE-distal
- NKD1 (NKD inhibitor of Wnt signaling pathway 1): ENCODE-distal
- NKG7: ARACNe-GTEx, DoRothEA, ENCODE-distal, PAZAR
- NLRP2: ENCODE-proximal
- NLRP6: ENCODE-proximal
- NMRK1: ENCODE-proximal
- NONO: ENCODE-distal
- NOTUM: ENCODE-distal
- NPIPA1: ENCODE-distal
- NR0B2: ENCODE-distal
- NR3C1: CollecTRI, DoRothEA, DoRothEA-A, ENCODE-proximal, HOCOMOCO, HTRI, HTRIdb, JASPAR, PAZAR, TFactS; PMID 16263717
- NRROS: ENCODE-proximal
- NSFL1C: CollecTRI, DoRothEA, TRRUST; PMID 10542290
- NTS: DoRothEA, ENCODE-proximal, HOCOMOCO, JASPAR, PAZAR
- NUCLEOLIN (nucleolin multifunctional protein): ENCODE-distal
- NUGGC: ENCODE-proximal
- NUP214: DoRothEA, ENCODE-proximal, PAZAR
- NXNL2: ENCODE-distal
- OAS1: CollecTRI, DoRothEA, ENCODE-proximal, GOA, PAZAR; PMID 28481873
- OFD1: DoRothEA, ENCODE-distal, PAZAR
- OPTN: DoRothEA, ENCODE-distal, PAZAR
- ORAI3: ENCODE-proximal
- ORMDL3: ENCODE-distal
- OSBPL11: DoRothEA, ENCODE-proximal, PAZAR
- OSTF1 (osteoclast stimulating factor 1): ARACNe-GTEx, DoRothEA, ENCODE-proximal, PAZAR
- OXLD1: ENCODE-proximal
- OXR1: DoRothEA, ENCODE-proximal, ReMap
- P2RY10: CollecTRI, DoRothEA, ENCODE-distal, JASPAR, RegNetwork, TRED, TRRUST; PMID 10567398
- P2RY11: ENCODE-distal
- P2RY2: ENCODE-distal
- PACC1: ENCODE-proximal
- PALLD: ENCODE-distal
- PARD6B: ENCODE-distal
- PARG: CollecTRI, DoRothEA, DoRothEA-A, ExTRI, GEREDB, HTRI, HTRIdb, JASPAR, TRRUST; PMID 19076642
- PARP10: ENCODE-proximal
- PARVB: DoRothEA, ENCODE-proximal, PAZAR
- PBX2: DoRothEA, ENCODE-proximal, PAZAR
- PCGF2: CollecTRI, ENCODE-proximal, ExTRI; PMID 17452456
- PDCD1LG2: ENCODE-proximal
- PDCD4: ENCODE-proximal
- PDE4DIP: DoRothEA, ENCODE-proximal, PAZAR
- PDGFRB: DoRothEA, ENCODE-distal, PAZAR, RegNetwork, TRED
- PDLIM2: DoRothEA, ENCODE-proximal, PAZAR
- PDPN: ENCODE-distal
- PEA15: ENCODE-proximal
- PEBP1: CollecTRI, DoRothEA, TRRUST; PMID 9334192
- PERP: ENCODE-distal
- PGCKA1: ENCODE-distal
- PGGT1B: DoRothEA, ENCODE-proximal, PAZAR
- PGK1: DoRothEA, ENCODE-distal, PAZAR
- PHF19: ENCODE-proximal
- PHLDB2: ENCODE-distal
- PI4KA: DoRothEA, ENCODE-proximal, PAZAR
- PIK3AP1: ARACNe-GTEx, DoRothEA, ENCODE-distal, ReMap
- PIK3CG: ARACNe-GTEx, DoRothEA, ENCODE-proximal, JASPAR, PAZAR
- PIK3R2: DoRothEA, ENCODE-proximal, PAZAR
- PIP4K2A: DoRothEA, ENCODE-proximal, ReMap
- PKN1: DoRothEA, ENCODE-proximal, HOCOMOCO, JASPAR, PAZAR
- PKP1: ENCODE-distal
- PLA1A: ENCODE-distal
- PLCG2: DoRothEA, ENCODE-distal, PAZAR, ReMap
- PLEC: ENCODE-proximal
- PLEK: ARACNe-GTEx, CollecTRI, DoRothEA, ENCODE-distal, ExTRI, PAZAR; PMID 17628529
- PLEKHS1: ENCODE-distal
- PMEPA1 (prostate transmembrane protein, androgen induced 1): DoRothEA, ENCODE-distal, PAZAR
- PMFBP1: ENCODE-proximal
- POC1B: ENCODE-distal
- POLD4: ARACNe-GTEx, DoRothEA, ENCODE-proximal, HOCOMOCO, JASPAR, PAZAR
- POLR2J3: ENCODE-distal
- POU2F2: ARACNe-GTEx, DoRothEA, ENCODE-distal, PAZAR
- PPBP: CollecTRI, DoRothEA, DoRothEA-A, HOCOMOCO, PAZAR, RegNetwork, TFactS, TRED; PMID 9334192
- PPFIBP2: DoRothEA, ENCODE-distal, ENCODE-proximal, PAZAR, ReMap
- PPIL2: ENCODE-proximal
- PPM1F: DoRothEA, ENCODE-proximal, PAZAR
- PPM1M: ENCODE-proximal
- PPP1R13B: ENCODE-distal
- PPP1R13L: ENCODE-distal
- PPP1R14C: ENCODE-distal
- PRAME: ENCODE-proximal
- PRG2: CollecTRI, DoRothEA, TRRUST; PMID 12202480
- PRKRIP1: DoRothEA, ENCODE-proximal, PAZAR
- PRMT1: ENCODE-distal
- PRNP: DoRothEA, ENCODE-distal, PAZAR
- PROC: ENCODE-distal
- PRODH2: ENCODE-distal
- PROM2: ENCODE-distal
- PRPF19: ENCODE-proximal
- PRPSAP1: ENCODE-distal
- PRR14L: DoRothEA, ENCODE-proximal, PAZAR
- PRR15L: ENCODE-distal
- PRTN3: CollecTRI, DoRothEA, DoRothEA-A, ExTRI, HOCOMOCO, PAZAR, RegNetwork, TFactS, TRED, TRRUST; PMID 10677505, 8943304
- PSG1: ENCODE-distal
- PSG4: ENCODE-distal
- PSG5: ENCODE-distal
- PSMB3: ARACNe-GTEx, DoRothEA, ENCODE-proximal, HOCOMOCO, JASPAR, PAZAR
- PSMB8: DoRothEA, ENCODE-proximal, HOCOMOCO, PAZAR
- PSMB9: ENCODE-distal
- PSTPIP1: ARACNe-GTEx, DoRothEA, ENCODE-distal, PAZAR
- PTAFR: ARACNe-GTEx, DoRothEA, ENCODE-proximal, PAZAR
- PTGIR (prostaglandin I2 receptor): CollecTRI, DoRothEA, DoRothEA-A, ExTRI, HTRI, HTRIdb, TFe, TRRUST; PMID 19118563, 22381139
- PTGS1: ENCODE-distal
- PTHLH: ENCODE-distal
- PTPN6 (protein tyrosine phosphatase non-receptor type 6): ARACNe-GTEx, CollecTRI, DoRothEA, ENCODE-proximal, ExTRI, PAZAR; PMID 15870198, 17218319
- PTPN7: ENCODE-distal
- PTPRC: ARACNe-GTEx, CollecTRI, DoRothEA, ENCODE-distal, ExTRI, GEREDB, PAZAR, TFactS, TFe; PMID 11114304, 16616894
- PTTG1IP: DoRothEA, ENCODE-proximal, PAZAR
- PYGL: ARACNe-GTEx, DoRothEA, ENCODE-distal, PAZAR
- QKI: DoRothEA, ENCODE-distal, PAZAR
- QRFP: ENCODE-proximal
- QSOX1: DoRothEA, ENCODE-distal, PAZAR
- RAB12 (RAB12, member RAS oncogene family): ENCODE-proximal
- RAB34: ENCODE-distal
- RAB36: ENCODE-proximal
- RAB38: ENCODE-distal
- RAB5IF: ENCODE-proximal
- RAB8A: DoRothEA, ENCODE-proximal, PAZAR
- RAET1G: ENCODE-distal
- RAET1L: ENCODE-distal
- RAMP2: ENCODE-distal
- RAN: ENCODE-proximal
- RANBP1: ENCODE-proximal
- RASAL3: ENCODE-distal
- RASSF2: ARACNe-GTEx, DoRothEA, ENCODE-distal, ENCODE-proximal, PAZAR, ReMap
- RASSF5 (Ras association domain family member 5): ENCODE-proximal
- RB1: CollecTRI, ENCODE-proximal, ExTRI; PMID 12588990, 14559995
- RBM25: ENCODE-distal
- RBM34: ENCODE-proximal
- RBM47: ARACNe-GTEx, DoRothEA, ENCODE-proximal, PAZAR, ReMap
- RCAN1: DoRothEA, ENCODE-proximal, JASPAR, PAZAR, ReMap
- RCL1 (RNA terminal phosphate cyclase like 1): ENCODE-distal
- RDX: DoRothEA, ENCODE-distal, PAZAR
- RECQL5: ENCODE-distal
- RFTN1: DoRothEA, ENCODE-proximal, HOCOMOCO, PAZAR, ReMap
- RGS12: DoRothEA, ENCODE-distal, PAZAR, ReMap
- RGS14: ARACNe-GTEx, DoRothEA, ENCODE-proximal, PAZAR
- RHBG (Rh family B glycoprotein): ENCODE-distal
- RHCG: ENCODE-distal
- RHOC: ENCODE-proximal
- RHOH: ARACNe-GTEx, DoRothEA, ENCODE-distal, PAZAR
- RIPOR3: ENCODE-distal
- RNASE2: ARACNe-GTEx, CollecTRI, DoRothEA, DoRothEA-A, ExTRI, HTRI, HTRIdb, PAZAR, RegNetwork, TRED, TRRUST; PMID 9490699
- RNASE4 (ribonuclease A family member 4): ENCODE-distal
- RNASE6: ARACNe-GTEx, DoRothEA, ENCODE-proximal, PAZAR
- RNASE7: ENCODE-distal
- RNF217: ENCODE-distal
- RPL27A: DoRothEA, ENCODE-proximal, HOCOMOCO, PAZAR
- RPL36A: ENCODE-proximal
- RPL7: ENCODE-distal
- RPRD2: DoRothEA, ENCODE-proximal, HOCOMOCO, JASPAR, PAZAR
- RPS6KA1: ARACNe-GTEx, DoRothEA, ENCODE-distal, ENCODE-proximal, JASPAR, PAZAR
- RRM2B: ENCODE-proximal
- RSPH1: ENCODE-distal
- RSPH14: ENCODE-proximal
- RTEL1: ENCODE-distal
- RTN4: DoRothEA, ENCODE-proximal, HOCOMOCO, PAZAR, ReMap
- RUBCNL: ENCODE-distal
- RUFY1: DoRothEA, ENCODE-proximal, PAZAR
- RUNX1: ARACNe-GTEx, DoRothEA, ENCODE-proximal, PAZAR, ReMap, RegNetwork, TRED
- RUNX3: CollecTRI, ENCODE-distal, ExTRI, NTNU.Curated; PMID 24249112
- SACK1A: ENCODE-proximal
- SASH3: ARACNe-GTEx, DoRothEA, ENCODE-proximal, PAZAR
- SAT1 (spermidine/spermine N1-acetyltransferase 1): ENCODE-distal
- SBSN: ENCODE-distal
- SCAMP1: DoRothEA, ENCODE-proximal, PAZAR
- SCAMP4: DoRothEA, ENCODE-proximal, HOCOMOCO, JASPAR, PAZAR
- SCARB1: CollecTRI, DoRothEA, ReMap, RegNetwork, TRED, TRRUST; PMID 8007948
- SCARB2: CollecTRI, DoRothEA, RegNetwork, TRED, TRRUST; PMID 8007948
- SCEL: ENCODE-distal
- SCIMP: ENCODE-proximal
- SDF2L1: ENCODE-proximal
- SDR42E1: ENCODE-distal
- SELPLG: ENCODE-distal, ENCODE-proximal
- SEMA3A: ENCODE-distal
- SEMA3E: ENCODE-distal
- SEMA7A: ENCODE-distal
- SEPHS2: ENCODE-distal
- SERPINB1: CollecTRI, DoRothEA, DoRothEA-A, ExTRI, HTRI, HTRIdb, PAZAR, RegNetwork, TFactS, TRED; PMID 10861849
- SERPINB13: ENCODE-distal
- SERPINB2: DoRothEA, ENCODE-distal, PAZAR
- SERPINB3: ENCODE-distal
- SERPINB5: ENCODE-distal
- SERPINB7: ENCODE-distal
- SERPIND1: ENCODE-distal
- SERPINE2: DoRothEA, ENCODE-distal, PAZAR
- SERPINF2 (serpin family F member 2): ENCODE-distal
- SFI1: DoRothEA, ENCODE-proximal, PAZAR
- SFN: ENCODE-distal
- SFT2D1: ENCODE-proximal
- SH3TC1: ENCODE-proximal
- SHH: ENCODE-distal
- SHISAL2A: ENCODE-proximal
- SIGLEC10 (sialic acid binding Ig like lectin 10): ENCODE-proximal
- SIGLEC6: DoRothEA, ENCODE-proximal, PAZAR
- SIK3: DoRothEA, ENCODE-proximal, PAZAR, ReMap
- SIPA1L3: DoRothEA, ENCODE-proximal, PAZAR, ReMap
- SLC13A3: ENCODE-distal
- SLC16A14: ENCODE-distal
- SLC1A2: ENCODE-distal
- SLC22A15 (solute carrier family 22 member 15): ENCODE-proximal
- SLC25A32: ENCODE-proximal
- SLC25A37: DoRothEA, ENCODE-distal, PAZAR
- SLC2A5: ARACNe-GTEx, DoRothEA, ENCODE-distal, ENCODE-proximal, PAZAR
- SLC35B2: ENCODE-proximal
- SLC35D4: DoRothEA, ENCODE-distal, ReMap
- SLC37A2: ENCODE-proximal
- SLC39A13: ENCODE-proximal
- SLC39A5: ENCODE-distal
- SLC40A1: ENCODE-distal
- SLC45A2: ENCODE-distal
- SLC47A1: ENCODE-distal
- SMAGP: ENCODE-distal
- SNAI3: ENCODE-proximal
- SNAP29: ENCODE-proximal
- SNX8 (sorting nexin 8): ENCODE-proximal
- SOAT2 (sterol O-acyltransferase 2): ENCODE-distal
- SORL1: DoRothEA, ENCODE-distal, PAZAR, ReMap
- SP100 (SP100 nuclear body protein): DoRothEA, ENCODE-proximal, PAZAR
- SP110 (SP110 nuclear body protein): DoRothEA, ENCODE-proximal, PAZAR
- SP140: DoRothEA, ENCODE-distal, ENCODE-proximal, PAZAR
- SPATC1: ENCODE-proximal
- SPHK1: CollecTRI, ENCODE-distal, ExTRI; PMID 15485866
- SPIB: CollecTRI, ENCODE-distal, ExTRI; PMID 7624145, 9511763
- SPN: ENCODE-distal
- SPON2: DoRothEA, ENCODE-distal, PAZAR
- SPOP: DoRothEA, ENCODE-proximal, PAZAR
- SPTLC3: DoRothEA, ENCODE-proximal, PAZAR
- SRCAP: DoRothEA, ENCODE-distal, PAZAR
- SRPX: ENCODE-distal
- SSH1: ENCODE-proximal
- ST14: ARACNe-GTEx, DoRothEA, ENCODE-distal, HOCOMOCO, PAZAR
- ST3GAL1: ENCODE-distal
- ST3GAL2: DoRothEA, ENCODE-proximal, PAZAR
- ST6GALNAC2: ENCODE-distal
- STARD13: DoRothEA, ENCODE-distal, PAZAR, ReMap
- STAT3: CollecTRI, DoRothEA, PAZAR, TRRUST; PMID 24429361
- STAT5A: ENCODE-distal
- STK4: DoRothEA, ENCODE-proximal, JASPAR, PAZAR
- STRADA: ENCODE-proximal
- STX17 (syntaxin 17): ENCODE-distal
- SULF2 (sulfatase 2): ENCODE-distal
- SULT1A1: ENCODE-distal
- SULT1A2: ENCODE-distal
- SULT1A3: ENCODE-distal
- SULT1A4: ENCODE-distal
- SULT2A1: ENCODE-distal
- SULT2B1 (sulfotransferase family 2B member 1): ENCODE-distal
- SYK: ARACNe-GTEx, CollecTRI, DoRothEA, ENCODE-proximal, ExTRI, PAZAR, ReMap; PMID 22472882
- SYS1 (SYS1 golgi trafficking protein): ENCODE-proximal
- SYTL2: DoRothEA, ENCODE-distal, PAZAR
- TACSTD2: ENCODE-distal
- TAF7: DoRothEA, ENCODE-proximal, PAZAR
- TAL1: CollecTRI, DoRothEA, DoRothEA-A, GEREDB, PAZAR, TFactS, TFe; PMID 16298389
- TANC2 (tetratricopeptide repeat, ankyrin repeat and coiled-coil containing 2): ENCODE-distal
- TDRD1: ENCODE-distal
- TENT5B (terminal nucleotidyltransferase 5B): ENCODE-proximal
- TESC: DoRothEA, ENCODE-distal, PAZAR
- TESPA1: DoRothEA, ENCODE-proximal, PAZAR
- TFAP2C: ENCODE-distal
- TFF1: ENCODE-distal
- TFPI2: ENCODE-distal
- TGM1: ENCODE-distal
- THBS1: ENCODE-distal
- THG1L: ENCODE-proximal
- THSD4: DoRothEA, ENCODE-distal, PAZAR
- TIGD3: ENCODE-proximal
- TINAGL1: ENCODE-distal
- TIPARP: ENCODE-proximal
- TLK1: DoRothEA, ENCODE-distal, PAZAR, ReMap
- TLR1: ARACNe-GTEx, DoRothEA, ENCODE-distal, PAZAR
- TLR10: ENCODE-distal
- TLR4: ARACNe-GTEx, CollecTRI, DoRothEA, DoRothEA-A, ExTRI, GEREDB, PAZAR, RegNetwork, TFactS, TFe, TRED, TRRUST; PMID 10734131, 11780066, 16093364, 16424218, 16785240, 17495427, 18485892, 20956019 and 1 more
- TLR6: ENCODE-distal
- TLR7: ARACNe-GTEx, DoRothEA, ENCODE-distal, PAZAR
- TM4SF5: ENCODE-distal
- TMEM109 (transmembrane protein 109): ENCODE-proximal
- TMEM116: ENCODE-proximal
- TMEM119: ENCODE-distal
- TMEM150C: ENCODE-distal
- TMEM154: ENCODE-distal
- TMEM168: DoRothEA, ENCODE-proximal, PAZAR
- TMEM214: ENCODE-distal
- TMEM216: ENCODE-proximal
- TMEM243: DoRothEA, ENCODE-proximal, PAZAR
- TMEM266: ENCODE-proximal
- TMEM37: ENCODE-distal
- TMEM40: ENCODE-distal
- TMEM79: ENCODE-distal
- TMT1A: DoRothEA, ENCODE-proximal, HOCOMOCO, JASPAR, PAZAR
- TNF: ARACNe-GTEx, CollecTRI, CytReg, DoRothEA, ExTRI, RegNetwork, TRED, TRRUST; PMID 10748079, 18357389, 18408586, 18802049, 19646961, 25567680, 8998076
- TNFRSF11A: ARACNe-GTEx, CollecTRI, DoRothEA, ExTRI, GEREDB, TRRUST; PMID 16083856, 18759249
- TNFRSF17: ENCODE-distal
- TNFRSF6B: ENCODE-distal
- TNNI2 (troponin I2, fast skeletal type): ENCODE-proximal
- TNRC6B: DoRothEA, ENCODE-proximal, PAZAR, ReMap
- TNS4: ENCODE-distal
- TOMM40L: ENCODE-proximal
- TOR1AIP1: DoRothEA, ENCODE-proximal, PAZAR
- TOR1AIP2 (torsin 1A interacting protein 2): ENCODE-proximal
- TP53AIP1: ENCODE-distal
- TP53I11: ENCODE-distal
- TPD52L1: ENCODE-distal
- TRAF3 (TNF receptor associated factor 3): DoRothEA, ENCODE-distal, PAZAR
- TRAF3IP3: DoRothEA, ENCODE-proximal, HOCOMOCO, PAZAR
- TRAK1: DoRothEA, ENCODE-distal, PAZAR, ReMap
- TRAPPC14: ENCODE-proximal
- TRAPPC2L: ENCODE-distal
- TREX1: DoRothEA, ENCODE-proximal, PAZAR
- TRIM34: ENCODE-proximal
- TRIM37: ENCODE-distal
- TRIM38: DoRothEA, ENCODE-proximal, PAZAR
- TRIM50: ENCODE-distal
- TRIM69: DoRothEA, ENCODE-distal, PAZAR
- TRIP10: ENCODE-proximal
- TRMT2A: ENCODE-proximal
- TSPAN14: DoRothEA, ENCODE-distal, PAZAR, ReMap
- TSPOAP1: ENCODE-proximal
- TXNDC5: ENCODE-distal
- TXNRD2: ENCODE-proximal
- UBAC1: ENCODE-distal
- UCP2: ARACNe-GTEx, DoRothEA, ENCODE-proximal, HOCOMOCO, JASPAR, PAZAR
- UFSP1: ENCODE-proximal
- UGT8: ENCODE-proximal
- UMODL1: ENCODE-proximal
- UPK1B: ENCODE-distal
- UPK2: ENCODE-distal
- UPK3BL1: ENCODE-distal
- USF1: ENCODE-proximal
- USP20: DoRothEA, ENCODE-distal, PAZAR
- USP4: DoRothEA, ENCODE-proximal, HOCOMOCO, JASPAR, PAZAR
- VAMP5: ENCODE-proximal
- VAV1: ARACNe-GTEx, CollecTRI, DoRothEA, DoRothEA-A, ENCODE-proximal, ExTRI, FANTOM4, GEREDB, HOCOMOCO, PAZAR, TFactS; PMID 11835402
- VNN2: ARACNe-GTEx, DoRothEA, ENCODE-proximal, HOCOMOCO, JASPAR, PAZAR
- VPS25: ENCODE-proximal
- VPS26A: DoRothEA, ENCODE-proximal, HOCOMOCO, PAZAR
- WAS: ARACNe-GTEx, CollecTRI, DoRothEA, RegNetwork, TRED, TRRUST; PMID 10066431
- WDFY4: ENCODE-proximal
- WDR54: ENCODE-distal
- WDR87: ENCODE-proximal
- WFDC5: ENCODE-distal
- WHAMM: ENCODE-proximal
- WIPI2: DoRothEA, ENCODE-proximal, PAZAR
- WNT7A: ENCODE-distal
- WWOX: DoRothEA, ENCODE-distal, PAZAR
- XG: ENCODE-distal
- YAP1: ENCODE-distal
- YDJC (YdjC chitooligosaccharide deacetylase homolog): ENCODE-proximal
- YWHAG: ENCODE-proximal
- ZBTB32: ENCODE-distal
- ZBTB47: ENCODE-proximal
- ZC2HC1A (zinc finger C2HC-type containing 1A): ENCODE-proximal
- ZC3H7A: DoRothEA, ENCODE-distal, PAZAR
- ZCCHC7: ENCODE-distal
- ZEB1: DoRothEA, ENCODE-distal, ENCODE-proximal, PAZAR
- ZFYVE26: DoRothEA, ENCODE-proximal, PAZAR
- ZG16B: ENCODE-distal
- ZNF296 (zinc finger protein 296): ENCODE-proximal
- ZNF300: CollecTRI, DoRothEA, DoRothEA-A, ExTRI, HTRI, HTRIdb, TRRUST; PMID 20471086
- ZNF365: DoRothEA, ENCODE-distal, HOCOMOCO, PAZAR, ReMap
- ZNF484: ENCODE-proximal
- ZNF490: ENCODE-proximal
- ZNF595: ENCODE-proximal
- ZNF655: ENCODE-proximal
- ZNF718: ENCODE-proximal
- ZNF750: ENCODE-distal
- ZNF789: ENCODE-proximal
- ZNF791 (zinc finger protein 791): ENCODE-proximal

Transcription factor: SPI1 (Spi-1 proto-oncogene)
